MNXR180054: chlorophyll-a magnesium-lyase (pheophytin-a-forming)

Reaction: chlorophyll a (MNXM1108239) = pheophytin a (MNXM1363632)
Not balanced or not checked.
Compounds:
- chlorophyll a (MNXM1108239; chebi:18230), C55H72MgN4O5, charge 0, SMILES C=CC1=C2C=C3C(C)=C(CC)C4=[N+]3[Mg-2]35N2C(=C1C)C=C1[C@@H](C)[C@H](CCC(=O)OC/C=C(\C)CCC[C@H](C)CCC[C@H](C)CCCC(C)C)C(=[N+]13)C1=C2C(=C(C)C(=C4)N25)C(=O)[C@@H]1C(=O)OC
- pheophytin a (MNXM1363632; chebi:44898), C55H74N4O5, charge 0, SMILES C=CC1=C(C)/C2=C/C3=N/C(=C4\C5=C(C(=O)[C@@H]4C(=O)OC)C(C)=C(/C=C4\N=C(/C=C/1N2)C(C)=C4CC)N5)[C@@H](CCC(=O)OC/C=C(\C)CCC[C@H](C)CCC[C@H](C)CCCC(C)C)[C@@H]3C
EC numbers: 3.1.1.14 (chlorophyllase)

The same reaction in each source database:
- ModelSEED rxn31782 (chlorophyll-a magnesium-lyase (pheophytin-a-forming); rxn1007_p): Chlorophyll a = Pheophytins
